Model for the role lamins A/C play in repair of DNA DSBs by HR
The functional importance of lamins, actin, myosin, spectrin and the LINC complex in DNA repair. Muriel W Lambert. Exp Biol Med (Maywood). 2019 Nov;244(15):1382-1406. PMC6880146, Figure 2

A model for the role lamins A/C play in repair of DNA DSBs by HR. In the cell, lamins A/C bind to RAD51 to promote its stability and protect it from proteasome-mediated degradation. After formation of DNA DSBs, RAD51 is speculated to undergo post-translational modification and be released from lamins A/C which enables it to mobilize to sites of damage and enhance HR. Lamins A/C are involved in HR where they play an important role in transcriptional regulation and increased expression of BRCA1 and RAD51, both key proteins essential in this repair pathway. In addition, increased expression of BRCA1 promotes the removal of 53BP1 in S and G2 phases of the cell cycle leading to decreased NHEJ. This model is based on studies and models proposed by a number of investigators.,,,,, (A color version of this figure is available in the online journal.)

Possible Homo sapiens genes, matched automatically to the figure's text: XRCC6, XRCC5, TP53BP1, RBBP8, BRCA1, PRKDC, DCLRE1C, RPA1, RPA2, RPA3, RAD51, ADCY2, ADCY3, ADCY5, ADCY6, ADCY8, ADCY9, ADCY10, ADCY4, ADCY1, ADCY7
